YLR311C (SGD:S000004302)
Organism: Saccharomyces cerevisiae S288C
Type: Gene Ontology causal activity model

Annotated activities:
- YLR311C has no recorded biological process [no data found: GO_REF:0000015]
- YLR311C has no recorded molecular function [no data found: GO_REF:0000015]
Other statements:
- YLR311C (located in membrane) [match to sequence model: PMID 12524434]